3-deoxy-D-arabino-heptulosonate-7-phosphate
Rattus norvegicus, Comparative Toxicogenomics Database, MeSH C013469

Effects on cell and tissue processes:
- [methylmercuric chloride affects amino acid biosynthetic process] which results in increased abundance of 3-deoxy-D-arabino-heptulosonate-7-phosphate, in Feces (PMID 31918252)
